HS3ST1: innate immunity interactions
Curated in InnateDB. Organism: Homo sapiens.

- APP physically associates with HS3ST1 (physical association). protein array, PMID 21832049